MNXR161359: Phospholipid: diacylglycerol acyltransferase (16:1(9Z)/16:1(9Z)/18:3(6Z,9Z,12Z))

Reaction: 1-18:0-2-lysophosphatidylcholine (MNXM1091651) + Triacylglycerol (16:1(9Z)/16:1(9Z)/18:3(6Z,9Z,12Z)) (MNXM1094198) = Phosphatidylcholine(18:0/18:3(6Z,9Z,12Z)) (MNXM1093754) + 1,2-Diacyl-sn-glycerol (dihexadec-9-enoyl, n-C16:1) (MNXM3774)
Not balanced or not checked.
Compounds:
- 1-18:0-2-lysophosphatidylcholine (MNXM1091651; biggM:1agpc180)
- Triacylglycerol (16:1(9Z)/16:1(9Z)/18:3(6Z,9Z,12Z)) (MNXM1094198; biggM:tag1619Z1619Z183n6)
- Phosphatidylcholine(18:0/18:3(6Z,9Z,12Z)) (MNXM1093754; biggM:pc180183n6)
- 1,2-Diacyl-sn-glycerol (dihexadec-9-enoyl, n-C16:1) (MNXM3774; biggM:12dgr161), C35H64O5, charge 0, SMILES CCCCCCC=CCCCCCCCC(=O)OCC(CO)OC(=O)CCCCCCCC=CCCCCCC

The same reaction in each source database:
- BiGG PLDAGAT_HDE_HDE_GLNA_PC_4_c (Phospholipid: diacylglycerol acyltransferase (16:1(9Z)/16:1(9Z)/18:3(6Z,9Z,12Z))): 1-18:0-2-lysophosphatidylcholine + Triacylglycerol (16:1(9Z)/16:1(9Z)/18:3(6Z,9Z,12Z)) = 1,2-Diacyl-sn-glycerol (dihexadec-9-enoyl, n-C16:1) + Phosphatidylcholine(18:0/18:3(6Z,9Z,12Z))
